Organism: Homo sapiens

Regulation collected from pathway and interaction resources:
1. Binding partners, no direction known: BEGAIN [HPRD, HuRI, IntAct; PMID 16189514, 32296183]; CALCOCO2 [HPRD, HuRI, IntAct; PMID 16189514, 32296183]; CCDC102B [HuRI, IntAct; PMID 25416956, 32296183]; CDR2 [HuRI, IntAct; PMID 25416956, 32296183]; CEP70 [HINT, HPRD, IntAct; PMID 36949045, 16189514, 25416956]; MDFI [HPRD, HuRI, IntAct; PMID 16189514, 19447967, 25416956, 32296183]; PDLIM7 [HPRD, HuRI, IntAct; PMID 16189514, 32296183]; PNMA2 [HINT, HuRI, IntAct; PMID 33961781, 21516116, 25416956, 32296183]; SPSB3 [HuRI, IntAct; PMID 25416956, 32296183]; STAC3 [HuRI, IntAct; PMID 21516116, 32296183]; TRAF2 [HPRD, HuRI, IntAct; PMID 16189514, 25416956, 32296183]; TRIM54 [HuRI, IntAct; PMID 25416956, 32296183]; WDR62 [HINT, HuRI, IntAct; PMID 26496610, 32296183]

Intercellular roles and location: intracellular

Target: ENKD1
Identifier: Q9H0I2
Protein name: Enkurin domain-containing protein 1